ACOT2 (acyl-CoA thioesterase 2)
Signalling relations curated in SPIKE. Organism: Homo sapiens.

Interacts with: ZNF277 (Y2H) [PMID 17145710, 17353931]